Regulon: SAM-Chlorobi regulon
Species: Chlorobium phaeobacteroides DSM 266
Database: RegPrecise 3
Biological process: Methionine metabolism
Regulator family: RF01724
Regulog: SAM-Chlorobi - Chlorobiales
Regulator type: RNA regulatory element
Size: 2 genes in 1 operons
Method: comparative genomics reconstruction; positions are relative to the first gene's start codon

Regulated operons:
Operon metK-achY
  Element: TCGGCATCCCCATTA... at -190 (score 72.2)
  metK (Cpha266_0922): S-adenosylmethionine synthetase (EC 2.5.1.6)
  achY (Cpha266_0921): Adenosylhomocysteinase (EC 3.3.1.1)
